Curated chemical-gene interactions, Comparative Toxicogenomics Database
Organism: Homo sapiens

The compound results in decreased activity of protein:
- CYP1A2 (PMID 15916432)

Compound: gamma-valerolactone (MeSH C037556)
